IDH3A (Homo sapiens): relations recorded in PathBank
Pathway Commons derived these pairs by rule from the database's reactions. Any PMIDs belong to those reactions, and may not test the pair.

IDH3A catalyses a step that precedes the step catalysed by ABAT [PMID 4336621, 7721088, 7851425, 10407778, 10601238, 14555658 and 6 more]; GPT; GPT2 [PMID 4336621, 11863375, 14555658, 16737955, 17432878, 18806796 and 3 more]; OAT [PMID 9514741, 10601238, 14555658].